Benzoate degradation in Escherichia coli BL21(DE3)
Subsystem of iB21_1397, a genome-scale metabolic model of Escherichia coli BL21(DE3). It holds 1 reaction and 1 gene.

1. 3-oxoadipyl-CoA thiolase (3OXCOAT), EC 2.3.1.16, 2.3.1.174
   CoA + 3-Oxoadipyl-CoA → Acetyl-CoA + Succinyl-CoA  (cytosol)
   Genes: yqeF